EC 3.4.24.21: astacin (BRENDA) (part 1 of 3)
Reaction: Hydrolysis of peptide bonds in substrates containing five or additional information amino acids, preferentially with Ala in P1', and Pro in P2'
Class: Hydrolases > Acting on peptide bonds (peptidases) > Metalloendopeptidases
Synonyms: Ace-MTP-2, Ancylostoma ceylanicum metalloprotease 2, astacin, astacin metallopeptidases, astacin metalloprotease, astacin-like metalloprotease, Astacus protease, Astacus proteinase, BMP-1, carp nephrosin, crayfish small-molecule protease, Crayfish small-molecule proteinase, DPY-31, EC 3.4.99.6, LAST, LAST_MAM, MEP1A, MEP1B, More, NAS-35, nas-36, nas-37, nephrosin, Procollagen C-proteinase, Sc-AST, Xhe2

Protein:
- Astacus astacus, Cyprinus carpio, Paralithodes camtschaticus, Limulus polyphemus, Brugia malayi, Caenorhabditis elegans, Haemonchus contortus, Sus scrofa, Onchocerca volvulus [Bode 1992, Gomis-Ruth 1993, St๖cker 1993, Gomis-Ruth 1994, Bode 1993, Tsai 2004, Semenova 2006, Becker-Pauly 2009, Stepek 2010, Tsuchiya 2011, Stepek 2011, Gomis-Rueth 2012]
- European freshwater crayfish; i.e. Astacus fluviatilis; Astacus astacus [Stöcker 1988, Stöcker 1990]
- crab; Carcinus maenas [Zwilling 1981]
- crayfish; Astacus leptodactylus, Astacus astacus [Zwilling 1981, Yiallouros 1998]
- diverse genes; Caenorhabditis elegans, Trichinella spiralis [Gomis-Rueth 2012]
- freshwater crayfish; Astacus astacus [Reyda 1999]
- i.e. Astacus fluviatilis; Astacus astacus [Dumermuth 1991, Wolz 1994, Krauhs 1982, Titani 1987, Stöcker 1995, Zwilling 1981]
- var. koi; Cyprinus carpio [Liang 2012]
- A0A060Q6V2, A0A060Q6Y6, A0A060Q714, A0A060Q715, A0A060Q750, A0A060Q785, A0A060Q786, Ast3 (I1ZIC3); Schmidtea mediterranea [Isolani 2018]
- astacin (Q9U918) (European crayfish); Astacus astacus [Guevara 2010]
- astl2e.2.L (Q63ZG3); Xenopus laevis [Hong 2014]
- BMP1 (P13497); Homo sapiens [Schneppenheim 2017, Sarkar 2015]
- C9D7R3 (wild spiders caught in Lapa City, Parana, Brazil); Loxosceles intermedia [Morgon 2016]
- D2KBH9; Steinernema carpocapsae [Jing 2010]
- dpy-31 (A0A0C5PRQ1) (an ovine gastrointestinal nematode, gene dpy-31); Teladorsagia circumcincta, Teladorsagia circumcincta MTci5 [Stepek 2015]
- dpy-31 (D5FM33) (gene dpy-31); Haemonchus contortus, Haemonchus contortus ISE [Stepek 2015]
- dpy-31 (P98060) (gene dpy-31); Caenorhabditis elegans, Caenorhabditis elegans N2 [Stepek 2015]
- MTP-2 (Q0Z889) (gene Ace-mtp-2); Ancylostoma ceylanicum [Baska 2013]
- O42326 (common carp); Cyprinus carpio [Hung 1997]
- P07584; Astacus astacus [Gomis-Rueth 2012, Chen 2012]
- P84748; Argiope aurantia [Foradori 2006]

Reaction and mechanism:
- Hydrolysis of peptide bonds in substrates containing five or more amino acids, preferentially with Ala in P1', and Pro in P2' (proposed reaction mechanism for astacin); Astacus astacus [Chen 2012]

Natural substrates and products:
- optimal astacin substrates comprise at least five amino acids with small aliphatic residues in P'1, proline in P'2, bulky hydrophobic residues in P'3, and basic residues in P1 and P2; Astacus astacus [Guevara 2010]
- Collagen + H2O -> ?; Astacus astacus [Guevara 2010]
- Gelatin + H2O -> ?; Astacus astacus [Guevara 2010]
- pro-collagen I + H2O -> collagen I + collagen I propeptide (maturation); Homo sapiens [Schneppenheim 2017]

Substrates and products:
- No hydrolysis of Arg-Pro-Pro-Gly-(4-nitro)Phe-Arg-Pro-Phe-Arg, Arg-Pro-Pro-Gly-(4-nitro)Phe-Phe-Pro-Phe-Arg, Arg-Pro-Pro-Gly-(4-nitro)Phe-Lys-Pro-Phe-Arg, Arg-Pro-Pro-Gly-(4-nitro)Phe-Glu-Pro-Phe-Arg; Astacus astacus [Wolz 1994]
- No hydrolysis of carbobenzoxy-Ala-Ala, Nalpha-benzoyl-DL-Arg 2-naphthylamide (i.e. BANA), benzoyl-L-arginine ethyl ester, N-acetyl-L-tyrosine ethyl ester, Leu-Trp-Met-Arg-Phe-Ala, Gly-Pro-Gly-Gly-Pro-Ala; Astacus astacus, Astacus leptodactylus, Carcinus maenas [Zwilling 1981]
- No hydrolysis of dansyl-Gly-Gly-Phe-Ala-Gly, dansyl-Phe-Leu-Ala, dansyl-Pro-Ala-Gly, dansyl-Ala-Phe-Phe-Ala, dansyl-Ala-Ala-Phe-Ala, dansyl-Gly-Gly-Phe-Ala, dansyl-Ala-Phe-Leu-Ala, dansyl-Pro-Leu-Gly-Ile-Ala-Gly-(D)-Arg, carbobenzoxy-Gly-Pro-Gly-Gly-Ala-NH2; Astacus astacus [Stöcker 1990]
- cleavage specificity, putative substrate binding region and mechanism; Astacus astacus [Stöcker 1995]
- hydrolyzes peptide bonds on the amino side of the small uncharged residues Ala, Thr, Ser, Gly and Val; Astacus astacus [Krauhs 1982]
- no substrate: alpha-1 and alpha-2 chains of triple-helical collagen I; Limulus polyphemus [Becker-Pauly 2009]
- tosyl-GPK-NA, Suc-AAPF-NA, Suc-AAPL-NA, Cbz-GGL-NA, bradykinin 1-5, and bradykinin 1-6 are no substrates; Cyprinus carpio [Hung 1997]
- (Ala)n 4-nitroanilide + H2O -> ? (n: 1,2,3); Astacus astacus [Stöcker 1995]
- 2-aminobenzoyl-Arg-Gly-Pro-Phe-Ser-Pro-(4-nitro)Phe-Arg + H2O -> 2-aminobenzoyl-Arg-Gly-Pro-Phe + Ser-Pro-(4-nitro)Phe-Arg (fluorogenic bradykinin analog substrate, cleavage site: Phe-Ser); Astacus astacus [Wolz 1994]
- 2-aminobenzoyl-Arg-Hyp-Gly-Phe-Ser-Pro-(4-nitro)Phe-Arg + H2O -> 2-aminobenzoyl-Arg-Hyp-Gly-Phe + Ser-Pro-(4-nitro)Phe-Arg (fluorogenic bradykinin analog substrate, cleavage site: Phe-Ser); Astacus astacus [Wolz 1994]
- 2-aminobenzoyl-Arg-Pro-Gly-Ala-Ser-Pro-(4-nitro)Phe-Arg + H2O -> 2-aminobenzoyl-Arg-Pro-Gly-Ala + Ser-Pro-(4-nitro)Phe-Arg (fluorogenic bradykinin analog substrate, cleavage sites: Gly-Ala and Ala-Ser; product: major products); Astacus astacus [Wolz 1994]
- 2-aminobenzoyl-Arg-Pro-Gly-Glu-Ser-Pro-(4-nitro)Phe-Arg + H2O -> 2-aminobenzoyl-Arg-Pro-Gly-Glu + Ser-Pro-(4-nitro)Phe-Arg (fluorogenic bradykinin analog substrate, cleavage site: Glu-Ser); Astacus astacus [Wolz 1994]
- 2-aminobenzoyl-Arg-Pro-Gly-Leu-Ser-Pro-(4-nitro)Phe-Arg + H2O -> 2-aminobenzoyl-Arg-Pro-Gly-Leu + Ser-Pro-(4-nitro)Phe-Arg; Astacus astacus [Stöcker 1990, Stöcker 1995]
- 2-aminobenzoyl-Arg-Pro-Gly-Leu-Ser-Pro-(4-nitro)Phe-Arg + H2O -> 2-aminobenzoyl-Arg-Pro-Gly-Leu + Ser-Pro-(4-nitro)Phe-Arg (fluorogenic bradykinin analog substrate, cleavage site: Leu-Ser); Astacus astacus [Wolz 1994]
- 2-aminobenzoyl-Arg-Pro-Gly-Lys-Ser-Pro-(4-nitro)Phe-Arg + H2O -> 2-aminobenzoyl-Arg-Pro-Gly-Lys + Ser-Pro-(4-nitro)Phe-Arg (fluorogenic bradykinin analog substrate, cleavage site: Lys-Ser); Astacus astacus [Wolz 1994]
- 2-aminobenzoyl-Arg-Pro-Ile-Phe-Ser-Pro-(4-nitro)Phe-Arg + H2O -> 2-aminobenzoyl-Arg-Pro-Ile-Phe + Ser-Pro-(4-nitro)Phe-Arg (best of fluorogenic bradykinin analog substrates, cleavage site: Phe-Ser); Astacus astacus [Wolz 1994]
- Abz-YEFDGKSMQGDDPNK-2,4-dinitrophenyl + H2O -> Abz-YEFDGKSMQG + DDPNK-2,4-dinitrophenyl (Dentin sialophosphoprotein (Dpp) cleavage site, designated Dspp-FRET); Sus scrofa [Tsuchiya 2011]
- Acetyl-Ala-Ala-Ala methylester + H2O -> ?; Astacus astacus, Astacus leptodactylus, Carcinus maenas [Zwilling 1981]
- Arg-Pro-Pro-Gly-(4-nitro)Phe-Ala-Pro-Phe-Arg + H2O -> Arg-Pro-Pro-Gly-(4-nitro)Phe + Ala-Pro-Phe-Arg (chromogenic bradykinin analog); Astacus astacus [Wolz 1994]
- Arg-Pro-Pro-Gly-(4-nitro)Phe-Arg-Pro-Phe-Arg + H2O -> Arg-Pro-Pro-Gly-(4-nitro)Phe + Arg-Pro-Phe-Arg (chromogenic bradykinin analog); Astacus astacus [Wolz 1994]
- Arg-Pro-Pro-Gly-(4-nitro)Phe-Lys-Pro-Phe-Arg + H2O -> Arg-Pro-Pro-Gly-(4-nitro)Phe + Lys-Pro-Phe-Arg (chromogenic bradykinin analog); Astacus astacus [Wolz 1994]
- Arg-Pro-Pro-Gly-(4-nitro)Phe-Phe-Pro-Phe-Arg + H2O -> Arg-Pro-Pro-Gly-(4-nitro)Phe + Phe-Pro-Phe-Arg (chromogenic bradykinin analog); Astacus astacus [Wolz 1994]
- Arg-Pro-Pro-Gly-(4-nitro)Phe-Ser-Pro-Phe-Arg + H2O -> Arg-Pro-Pro-Gly-(4-nitro)Phe + Ser-Pro-Phe-Arg (i.e. nitrobradykinin, chromogenic bradykinin analog); Astacus astacus [Wolz 1994]
- azocasein + H2O -> ?; Astacus astacus, Astacus leptodactylus, Carcinus maenas, Steinernema carpocapsae [Wolz 1994, Zwilling 1981, Jing 2010]
- bradykinin + H2O -> Arg-Pro-Pro-Gly-Phe + Ser-Pro-Phe-Arg (i.e. Arg-Pro-Pro-Gly-Phe-Ser-Pro-Phe-Arg); Astacus astacus [Wolz 1994]
- bradykinin 1-7 RPPGFSP + H2O -> ? (partial digestion); Cyprinus carpio [Hung 1997]
- casein + H2O -> hydrolyzed casein (heat-denatured form); Astacus astacus, Astacus leptodactylus, Carcinus maenas [Stöcker 1995, Zwilling 1981]
- Collagen IV + H2O -> ?; Limulus polyphemus [Becker-Pauly 2009]
- Dansyl-Ala-Ala-Arg-Ala-Pro-Leu-Val + H2O -> Dansyl-Ala-Ala-Arg + Ala-Pro-Leu-Val (cleavage site: Arg-Ala); Astacus astacus [Stöcker 1990, Stöcker 1995]
- Dansyl-Arg-Ala-Pro-Leu + H2O -> Dansyl-Arg + Ala-Pro-Leu (cleavage site: Arg-Ala); Astacus astacus [Stöcker 1990, Stöcker 1995]
- Dansyl-Gly-Arg-Arg-Ala-Pro-Leu-Gly + H2O -> Dansyl-Gly-Arg-Arg + Ala-Pro-Leu-Gly (cleavage site: Arg-Ala); Astacus astacus [Stöcker 1990, Stöcker 1995]
- Dansyl-Gly-Arg-Arg-Ala-Ser-Leu-Gly + H2O -> Dansyl-Gly-Arg-Arg + Ala-Ser-Leu-Gly (cleavage site: Arg-Ala); Astacus astacus [Stöcker 1990, Stöcker 1995]
- Dansyl-Gly-Gly-Arg-Ala-Pro-Trp-Val + H2O -> Dansyl-Gly-Gly-Arg + Ala-Pro-Trp-Val (cleavage site: Arg-Ala); Astacus astacus [Stöcker 1990, Stöcker 1995]
- Dansyl-Gly-Lys-Arg-Ala-Pro-Leu-Val + H2O -> Dansyl-Gly-Lys-Arg + Ala-Pro-Leu-Val (cleavage site: Arg-Ala); Astacus astacus [Stöcker 1990, Stöcker 1995]
- Dansyl-Gly-Lys-Arg-Ala-Pro-Trp-Val + H2O -> Dansyl-Gly-Lys-Arg + Ala-Pro-Trp-Val (cleavage site: Arg-Ala); Astacus astacus [Stöcker 1990, Stöcker 1995]
- Dansyl-Gly-Lys-Asn-Ala-Pro-Leu-Val + H2O -> Dansyl-Gly-Lys-Asn + Ala-Pro-Leu-Val (cleavage site: Asn-Ala); Astacus astacus [Stöcker 1990, Stöcker 1995]
- Dansyl-Gly-Lys-Tyr-Ala-Pro-Trp-Val + H2O -> Dansyl-Gly-Lys-Tyr + Ala-Pro-Trp-Val (cleavage site: Tyr-Ala); Astacus astacus [Stöcker 1990, Stöcker 1995]
- Dansyl-Gly-Pro-Arg-Ala-Pro-Leu-Val + H2O -> Dansyl-Gly-Pro-Arg + Ala-Pro-Leu-Val (cleavage site: Arg-Ala); Astacus astacus [Stöcker 1990, Stöcker 1995]
- Dansyl-His-His-Leu-Lys-Arg-Ala-Pro-Trp-Val + H2O -> Dansyl-His-His-Leu-Lys-Arg + Ala-Pro-Trp-Val (cleavage site: Arg-Ala); Astacus astacus [Stöcker 1990, Stöcker 1995]
- Dansyl-Leu-Arg-Arg-Ala-Pro-Leu-Gly + H2O -> Dansyl-Leu-Arg-Arg + Ala-Pro-Leu-Gly (cleavage site: Arg-Ala); Astacus astacus [Stöcker 1990, Stöcker 1995]
- Dansyl-Leu-Arg-Arg-Ala-Ser-Leu-Gly + H2O -> Dansyl-Leu-Arg-Arg + Ala-Ser-Leu-Gly (cleavage site: Arg-Ala); Astacus astacus [Stöcker 1990, Stöcker 1995]
- Dansyl-Leu-Lys-Arg-Ala-Pro-Leu + H2O -> Dansyl-Leu-Lys-Arg + Ala-Pro-Leu (cleavage site: Arg-Ala); Astacus astacus [Stöcker 1990, Stöcker 1995]
- Dansyl-Leu-Lys-Arg-Ala-Pro-Leu-Val + H2O -> Dansyl-Leu-Lys-Arg + Ala-Pro-Leu-Val (cleavage site: Arg-Ala); Astacus astacus [Stöcker 1990, Stöcker 1995]
- Dansyl-Leu-Lys-Arg-Ala-Pro-Trp-Val + H2O -> Dansyl-Leu-Lys-Arg + Ala-Pro-Trp-Val (cleavage site: Arg-Ala, poor substrate); Astacus astacus [Stöcker 1990, Stöcker 1995]
- Dansyl-Leu-Lys-Arg-Leu-Pro-Trp-Val + H2O -> Dansyl-Leu-Lys-Arg + Leu-Pro-Trp-Val (cleavage site: Arg-Leu, poor substrate); Astacus astacus [Stöcker 1990, Stöcker 1995]
- Dansyl-Leu-Lys-Asn-Ala-Pro-Leu-Val + H2O -> Dansyl-Leu-Lys-Asn + Ala-Pro-Leu-Val (cleavage site: Asn-Ala); Astacus astacus [Stöcker 1990, Stöcker 1995]
- Dansyl-Leu-Lys-Lys-Ala-Pro-Trp-Val + H2O -> Dansyl-Leu-Lys-Lys + Ala-Pro-Trp-Val (cleavage site: Lys-Ala); Astacus astacus [Stöcker 1990, Stöcker 1995]
- Dansyl-Leu-Lys-Tyr-Ala-Pro-Trp-Val + H2O -> Dansyl-Leu-Lys-Tyr + Ala-Pro-Trp-Val (cleavage site: Tyr-Ala); Astacus astacus [Stöcker 1990, Stöcker 1995]
- Dansyl-Lys-Arg-Ala-Pro-Leu + H2O -> Dansyl-Lys-Arg + Ala-Pro-Leu (cleavage site: Arg-Ala); Astacus astacus [Stöcker 1990, Stöcker 1995]
- Dansyl-Lys-Glu-Thr-Tyr-Ser-Lys + H2O -> ? (poor substrate); Astacus astacus [Stöcker 1990]
- Dansyl-Lys-Glu-Thr-Tyr-Ser-Phe + H2O -> ? (poor substrate); Astacus astacus [Stöcker 1990]
- Dansyl-Pro-Gln-Gly-Ile-Ala-Gly-(D)-Arg + H2O -> ? (poor substrate); Astacus astacus [Stöcker 1990]
- Dansyl-Pro-Lys-Arg-Ala-Pro-Trp-Val + H2O -> Dansyl-Pro-Lys-Arg + Ala-Pro-Trp-Val (cleavage site: Arg-Ala); Astacus astacus [Stöcker 1990, Stöcker 1995]
- Dansyl-Val-Lys-Arg-Ala-Pro-Trp-Val + H2O -> Dansyl-Val-Lys-Arg + Ala-Pro-Trp-Val (cleavage site: Arg-Ala); Astacus astacus [Stöcker 1990, Stöcker 1995]
- denatured chains of alpha-tubulin + H2O -> hydrolyzed alpha-tubulin chains (cleavage sites, overview); Astacus astacus [Krauhs 1982]
- denatured chains of alpha-tubulin + H2O -> hydrolyzed alpha-tubulin chains (tubulin chains are cleaved only in the denatured state); Astacus astacus [Stöcker 1995]
- denatured chains of beta-tubulin + H2O -> hydrolyzed beta-tubulin chains (cleavage sites, overview); Astacus astacus [Krauhs 1982]
- denatured chains of beta-tubulin + H2O -> hydrolyzed beta-tubulin chains (tubulin chains are cleaved only in the denatured state); Astacus astacus [Stöcker 1995]
- denatured tubulin + H2O -> hydrolyzed tubulin (cleavage pattern); Astacus astacus [Stöcker 1990]
- Des-Arg-bradykinin PPGFSPFR + H2O -> ? (complete digestion); Cyprinus carpio [Hung 1997]
- Fibronectin + H2O -> ?; Limulus polyphemus [Becker-Pauly 2009]
- Gelatin + H2O -> ?; Limulus polyphemus, Steinernema carpocapsae [Becker-Pauly 2009, Jing 2010]
- laminin I + H2O -> ?; Limulus polyphemus [Becker-Pauly 2009]
- laminin I/nidogen I complex + H2O -> ?; Limulus polyphemus [Becker-Pauly 2009]
- Lys-bradykinin KRPPGFSPFR + H2O -> ? (complete digestion); Cyprinus carpio [Hung 1997]
- pro-collagen I + H2O -> collagen I + collagen I propeptide (cleavage of the C-terminal pro-domain); Homo sapiens [Schneppenheim 2017]
- PRPKPQQFFGLM-NH2 + H2O -> ? (complete digestion); Cyprinus carpio [Hung 1997]
- SQT-3 + H2O -> ?; Brugia malayi, Haemonchus contortus [Stepek 2010]
- Suc-Ala-Ala-Ala-4-nitroanilide + H2O -> Suc-Ala-Ala-Ala + 4-nitroaniline; Brugia malayi, Caenorhabditis elegans, Haemonchus contortus, Teladorsagia circumcincta, Haemonchus contortus ISE, Caenorhabditis elegans N2, Teladorsagia circumcincta MTci5 [Stepek 2010, Stepek 2015]
- Succinyl-(Ala)n 4-nitroanilide + H2O -> ? (n: 2,3,5); Astacus astacus [Stöcker 1995]
- Succinyl-Ala-Ala-Ala 4-nitroanilide + H2O -> Succinyl-Ala-Ala-Ala + p-nitroaniline; Astacus astacus, Astacus leptodactylus, Carcinus maenas [Wolz 1994, Stöcker 1988, Gomis-Ruth 1994, Stöcker 1995, Zwilling 1981]
- Succinyl-Ala-Ala-Ala 4-nitroanilide + H2O -> Succinyl-Ala-Ala-Ala + p-nitroaniline (i.e. STANA, poor substrate); Astacus astacus [Stöcker 1990]
- Succinyl-Ala-Ala-Phe 4-nitroanilide + H2O -> ?; Astacus astacus [Stöcker 1995]
- Succinyl-Ala-Ala-Pro 4-nitroanilide + H2O -> ?; Astacus astacus [Stöcker 1995]
- Succinyl-Ala-Ala-Val 4-nitroanilide + H2O -> ?; Astacus astacus [Stöcker 1995]
- Succinyl-Ala-Pro-Ala 4-nitroanilide + H2O -> ?; Astacus astacus [Stöcker 1995]
- Succinyl-Pro-Ala-Ala 4-nitroanilide + H2O -> ?; Astacus astacus [Stöcker 1995]
- Type I collagen + H2O -> ? (from calf skin); Astacus astacus [Stöcker 1995]

Metals and ions:
- in mature, unbound astacins, a conserved tyrosine acts as an additional zinc ligand, which is swung out upon substrate or inhibitor binding in a tyrosine switch motion; Caenorhabditis elegans, Onchocerca volvulus, Cyprinus carpio, Trichinella spiralis, Astacus astacus [Gomis-Rueth 2012]
- metal content; Astacus astacus [Stöcker 1988]
- no apoenzyme activation by Ni2+ or Hg2+ with their octahedral and tetrahedral coordination; Astacus astacus [Gomis-Ruth 1994, Stöcker 1995]
- no other metal than Co2+, Zn2+ or Cu2+ detectable by atomic absorption spectroscopy; Astacus astacus [Stöcker 1995]
- Ca2+ (activates, a positive regulator of BMP-1); Homo sapiens [Schneppenheim 2017]
- Co2+ (activation of apoenzyme, can replace Zn2+ as catalytic ion yielding 140% of the activity of the zinc-containing enzyme, pentavalent metal coordination); Astacus astacus [Gomis-Ruth 1994, Stöcker 1995]
- Cu2+ (activation of apoenzyme, can replace Zn2+ as catalytic ion yielding 37% of the activity of the zinc-containing enzyme, pentavalent metal coordination); Astacus astacus [Gomis-Ruth 1994, Stöcker 1995]
- inhibitor coordinates the catalytic zinc ion via carbonyl oxygen of glycine and O atom of hydroxamic acid; Homo sapiens [Sarkar 2015]
- K+ (secretion of nephrosin can be stimulated by high concentrations of extracellular potassium); Cyprinus carpio [Hung 1997]
- Zn2+ (a zinc metalloprotease); Teladorsagia circumcincta, Caenorhabditis elegans [Stepek 2015]
- Zn2+ (a zinc metalloproteinase. Molecular modeling of LALP3 reveals that the isoform contains the zinc binding and Met-turn motifs, forming the active site, as has been observed in astacins. Homology three-dimensional structure modeling and structural analysis of LALP3); Loxosceles intermedia [Morgon 2016]
- Zn2+ (a zinc-dependent metalloprotease); Homo sapiens [Schneppenheim 2017]
- Zn2+ (about 1 mol zinc per mol enzyme, atomic absorption spectroscopy); Astacus astacus [Stöcker 1988, Stöcker 1995]
- Zn2+ (mechanism); Astacus astacus [Stöcker 1988]
- Zn2+ (pentavalent metal coordination); Astacus astacus [Gomis-Ruth 1994]
- Zn2+ (required for activity); Astacus astacus [Guevara 2010]
- Zn2+ (requirement); Astacus astacus [Dumermuth 1991, Wolz 1994, Stöcker 1988, Stöcker 1990, Bode 1992, Gomis-Ruth 1993, St๖cker 1993, Gomis-Ruth 1994, Stöcker 1995, Bode 1993]
- Zn2+ (the catalytically active zinc is located at the bottom of the active-site cleft in the center of the molecule); Astacus astacus [St๖cker 1993]
- Zn2+ (very tightly bound, 40 days half-life for metal dissociation); Astacus astacus [Stöcker 1988]
- Zn2+ (zinc endopeptidase); Astacus astacus, Cyprinus carpio [Yiallouros 1998, Reyda 1999, Hung 1997]
- Zn2+ (zinc metalloenzyme); Astacus astacus [Dumermuth 1991, Wolz 1994, Stöcker 1988, Stöcker 1990, Bode 1992, Gomis-Ruth 1993, St๖cker 1993, Gomis-Ruth 1994, Stöcker 1995, Bode 1993]
- Zn2+ (zinc metallopeptidase, the enzyme has a zinc-dependent catalytic domain with an extended zinc-binding motif, HEXXHXXGXXH, as well as three large alpha-helices and a five-stranded beta-sheet, as well as two or three disulfide bonds. The zinc-dependent moieties are divided into an N-terminal and a C-terminal sub-domain by an active-site cleft. The catalytic zinc ion resides at the bottom of the active-site cleft); Caenorhabditis elegans, Onchocerca volvulus, Cyprinus carpio, Trichinella spiralis, Astacus astacus [Gomis-Rueth 2012]
- Zn2+ (zinc metalloprotease); Ancylostoma ceylanicum [Baska 2013]
- Zn2+ (zinc-binding consensus sequence); Astacus astacus [Bode 1992, Gomis-Ruth 1993, St๖cker 1993, Gomis-Ruth 1994, Stöcker 1995]
- Zn2+ a zinc metalloproteinase, catalytic zinc ion; Homo sapiens [Sarkar 2015]

Activators (+):
- astacins undergo major rearrangement upon activation within an activation domain, and show a slight hinge movement when binding substrates or inhibitors. Activation of pro-astacin entails removal of the inhibiting pro-segment through successive cleavage events, which eventually replace the zinc-binding aspartate with the catalytic solvent molecule following an aspartate-switch mechanism and render the mature N-terminus at A1, enzyme activation mechanism, detailed overview; Caenorhabditis elegans, Onchocerca volvulus, Cyprinus carpio, Trichinella spiralis, Astacus astacus [Gomis-Rueth 2012]
- isoform LAST, activity increases after incubation with trypsin; Limulus polyphemus [Becker-Pauly 2009]

Inhibitors (-):
- astacin and other members of the astacin family are not inhibited by tissue inhibitors of metalloproteinases (TIMPs); Astacus astacus, Caenorhabditis elegans, Cyprinus carpio, Onchocerca volvulus, Trichinella spiralis [Gomis-Rueth 2012]
- compounds with a hydroxamate functional group are potent inhibitors causing body morphology phenotypes consistent with the inhibition of proteases involved in cuticle collagen synthesis; Caenorhabditis elegans, Haemonchus contortus, Teladorsagia circumcincta [Stepek 2015]
- inhibition study; Astacus astacus [Stöcker 1988]
- little or no inhibition by pestatin, PMSF, and iodoacetate; Cyprinus carpio [Hung 1997]
- most effective inhibitors are hydroxamates with aromatic side chains followed in order of decreasing affinity by those with side chains containing sulfur, acidic or basic groups; Astacus astacus [Wolz 1994]
- no inhibition by dansyl-Ala-Ala-Arg, Ala-Pro-Leu-Val; Astacus astacus [Stöcker 1990]
- phosphoramidon or TIMP1 (tissue inhibitor of metalloproteinases); Astacus astacus [Stöcker 1995]
- polyvalent bovine pancreas inhibitor, porcine pancreas inhibitor, soybean trypsin inhibitor, lima bean trypsin inhibitor, ovomucoid, alpha1-antitrypsin, hirudin, pepstatin; Astacus astacus, Astacus leptodactylus, Carcinus maenas [Zwilling 1981]
- the digestive fluid contains heat-stable serine peptidase inhibitors ranging in molecular mass from about 15 to 32 kDa; Argiope aurantia [Foradori 2006]
- 1,10-o-phenanthroline (1 mM, isoform LAST, 10% residual activity, isoform LAST_MAM, 12% residual activity); Limulus polyphemus [Becker-Pauly 2009]
- 1,10-phenanthroline; Cyprinus carpio, Paralithodes camtschaticus, Brugia malayi, Haemonchus contortus [Hung 1997, Semenova 2006, Stepek 2010]
- 1,10-phenanthroline (r; reactivation of apoenzyme by Zn2+ (100%), Cu2+ (70%) or Co2+ (50%); strong, kinetics); Astacus astacus [Stöcker 1988]
- 1,10-phenanthroline (r; strong, kinetics); Astacus astacus [Stöcker 1995]
- 1,7-phenanthroline (not reversible by addition of Zn2+); Astacus astacus [Stöcker 1995]
- 1,7-phenanthroline (weak); Astacus astacus [Stöcker 1988]
- 2,2'-dipyridyl (r); Astacus astacus [Stöcker 1988, Stöcker 1995]
- 3-[3-(1-aminoethenyl)-1,2,4-oxadiazol-5-yl]-6-cyclohexyl-N-hydroxyhexanamide; Caenorhabditis elegans, Teladorsagia circumcincta [Stepek 2015]
- 4-Mercaptoaniline (weak); Astacus astacus [Stöcker 1995]
- 6-cyclohexyl-3-[3-(2,6-dioxo-1,2,3,6-tetrahydropyrimidin-4-yl)-1,2,4-oxadiazol-5-yl]-N-hydroxyhexanamide; Caenorhabditis elegans, Teladorsagia circumcincta [Stepek 2015]
- 6-cyclohexyl-3-[3-[4-(dihydroxymethyl)pyridin-2-yl]-1,2,4-oxadiazol-5-yl]-N-hydroxyhexanamide; Caenorhabditis elegans, Teladorsagia circumcincta [Stepek 2015]
- 6-cyclohexyl-N-hydroxy-3-(3-[1-[(methylsulfonyl)amino]ethenyl]-1,2,4-oxadiazol-5-yl)hexanamide; Caenorhabditis elegans, Teladorsagia circumcincta [Stepek 2015]
- 8-Hydroxyquinoline-5-sulfonic acid (r); Astacus astacus [Stöcker 1988, Stöcker 1995]
- 9-Fluorenylmethoxycarbonyl-Pro-Lys-Phe-PSI(PO2HCH2)-Ala-Pro-Leu-Val; Astacus astacus [Stöcker 1995]
- 9-fluorenylmethyloxycarbonyl-KFPCAPLV-OH; Astacus astacus [Yiallouros 1998]
- 9-fluorenylmethyloxycarbonyl-PKFPCAPLV-OH; Astacus astacus [Yiallouros 1998]
- 9fluorenylmethyloxycarbonyl-F-PSI[PO2CH2]-APLV-OH; Astacus astacus [Yiallouros 1998]
- 9fluorenylmethyloxycarbonyl-FPCAPLVOH; Astacus astacus [Yiallouros 1998]
- 9fluorenylmethyloxycarbonyl-KF-PSI[PO2CH2]-APLV-OH; Astacus astacus [Yiallouros 1998]
- 9fluorenylmethyloxycarbonyl-PKF-PSI[PO2CH2]-APLV-OH; Astacus astacus [Yiallouros 1998]
- Acetyl-Arg-Pro-Gly-Tyr-hydroxamate; Astacus astacus [Wolz 1994]
- actinonin; Teladorsagia circumcincta [Stepek 2015]
- actinonin (1 mM, isoform LAST, 89% residual activity isoform LAST_MAM, 45% resiudal activity); Limulus polyphemus [Becker-Pauly 2009]
- actinonin (i.e. 3-[[1-[[2-(hydroxymethyl)-1-pyrolidinyl]carbonyl]-2-methylpropyl]carbamoyl]octano hydroxamic acid, weak, kinetics); Astacus astacus [Wolz 1994]
- alpha-2-Macroglobulin (1 mM, isoform LAST, 1,1% residual activity, isoform LAST_MAM, 42% resiudal activity); Limulus polyphemus [Becker-Pauly 2009]
- alpha2-Macroglobulin (bovine or Astacus astacus hemolymph, ir); Astacus astacus [Stöcker 1995]
- Arg-Pro-Pro-Gly-(4-nitro)Phe-Arg-Pro-Phe-Arg (nitrobradykinin as substrate); Astacus astacus [Wolz 1994]
- Arg-Pro-Pro-Gly-(4-nitro)Phe-Glu-Pro-Phe-Arg (nitrobradykinin as substrate); Astacus astacus [Wolz 1994]
- Arg-Pro-Pro-Gly-(4-nitro)Phe-Lys-Pro-Phe-Arg (nitrobradykinin as substrate); Astacus astacus [Wolz 1994]
- Arg-Pro-Pro-Gly-(4-nitro)Phe-Phe-Pro-Phe-Arg (nitrobradykinin as substrate); Astacus astacus [Wolz 1994]
- benzyloxycarbonyl-PKF-PSI[PO2CH2]-AGP-O-methyl; Astacus astacus [Yiallouros 1998]
- benzyloxycarbonyl-PKF-PSI[PO2CH2]-AP-O-methyl; Astacus astacus [Yiallouros 1998]
- benzyloxycarbonyl-PKF-PSI[PO2CH2]-APL-O-methyl; Astacus astacus [Yiallouros 1998]
- benzyloxycarbonyl-PKF-PSI[PO2CH2]-GPL-O-methyl; Astacus astacus [Yiallouros 1998]
- benzyloxycarbonyl-PKK-PSI[PO2CH2]-APLV-O-methyl; Astacus astacus [Yiallouros 1998]
- benzyloxycarbonyl-Pro-Lys-Phe-PSI[PO2CH2]Ala-Pro-O-methyl; Astacus astacus [Yiallouros 1998]
- benzyloxycarbonyl-prolyl-leucylglycyl-hydroxamate (1 mM, isoform LAST, 83% residual activity, isoform LAST_MAM, 15.5% resiudal activity); Limulus polyphemus [Becker-Pauly 2009]
- captopril; Cyprinus carpio [Hung 1997]
- Carbobenzoxy-Phe-PSI(PO2H)-Ala-Pro-Phe-NH2; Astacus astacus [Stöcker 1995]
- cystatin C; Astacus astacus [Gomis-Rueth 2012]
- cysteine (weak); Astacus astacus [Stöcker 1995]
- Dansyl-Gly-Lys-Arg (dansyl-Leu-Lys-Arg-Ala-Pro-Trp-Val as substrate); Astacus astacus [Stöcker 1990]
- Dansyl-Leu-Lys-Arg (dansyl-Leu-Lys-Arg-Ala-Pro-Trp-Val as substrate); Astacus astacus [Stöcker 1990]
- Diethyldithiocarbamic acid sodium salt; Cyprinus carpio [Hung 1997]
- dipicolinic acid (r); Astacus astacus [Stöcker 1988, Stöcker 1995]
- Ecballium elaterium Astacus protease inhibitor 1 (i.e. EEAPI1); Astacus astacus [Stöcker 1995]
- Ecballium elaterium Astacus protease inhibitor 2 (i.e. EEAPI2); Astacus astacus [Stöcker 1995]
- EDTA; Cyprinus carpio, Paralithodes camtschaticus, Steinernema carpocapsae [Hung 1997, Semenova 2006, Jing 2010]
- EDTA (r (upon dilution or addition of Zn2+)); Astacus astacus [Stöcker 1995]
- EDTA (r (upon dilution or addition of Zn2+); weak, kinetics, t1/2 of enzyme activity at 5 mM EDTA: 6 days); Astacus astacus [Stöcker 1988]
- EGTA; Steinernema carpocapsae [Jing 2010]
- fetiun-like protein (the enzyme circulates in the blood stream in complex with a specific protein inhibitor, formerly termed nephrosin inhibitor, which is a homologue of fetuin, a large plasma protein with many functions. Fish fetuin, like its mammalian counterpart fetuin A, contains cystatin-like domains and is related to cystatin C-like inhibitors of cysteine cathepsins); Cyprinus carpio [Gomis-Rueth 2012]
- fetuin (following proteolytic processing in hematopoietic tissues, fetuin serves as an endogenous inhibitor of enzyme); Cyprinus carpio [Tsai 2004]
- fetuin-A; Astacus astacus [Gomis-Rueth 2012]
- fluorenylmethyloxycarbonyl-Pro-Lys-Phe-PSI[PO2CH2]Ala-Pro-Leu-Val; Astacus astacus [Yiallouros 1998]
- Hydroxamylsuccinyl-Pro-Phe-Arg; Astacus astacus [Wolz 1994]
- inhibitor coordinates the catalytic zinc ion via carbonyl oxygen of glycine and O atom of hydroxamic acid; Homo sapiens [Sarkar 2015]
- L-prolyl-L-leucyl-N-hydroxyglycinamide (enzyme binding structure modeling); Astacus astacus [Chen 2012]
- o-phenanthroline; Steinernema carpocapsae [Jing 2010]
- Potato inhibitor d (i.e. PoI-d, astacin inhibitor from potato); Astacus astacus [Stöcker 1995]
- Tyrosin hydroxamate (most effective hydroxamate inhibitor); Astacus astacus [Stöcker 1995]

References:
[Dumermuth 1991] Dumermuth, E.; Sterchi, E.E.; Jiang, W.; Wolz, R.L.; Bond, J.S.; Flannery, A.V.; Beynon, R.J. The astacin family of metalloendopeptidases (1991), J. Biol. Chem., 266, 21381-21385.
[Wolz 1994] Wolz, R.L. A kinetic comparison of the homologous proteases astacin and meprin A (1994), Arch. Biochem. Biophys., 310, 144-151.
[Krauhs 1982] Krauhs, E.; Dörsam, H.; Little, M.; Zwilling, R.; Ponstingl, H. A protease from Astacus fluviatilis as an aid in protein sequencing (1982), Anal. Biochem., 119, 153-157.
[Titani 1987] Titani, K.; Torff, H.J.; Hormel, S.; Kumar, S.; Walsh, K.A.; Rödl, J.; Neurath, H.; Zwilling, R. Amino acid sequence of a unique protease from the crayfish Astacus fluviatilis (1987), Biochemistry, 26, 222-226.
[Stöcker 1988] Stöcker, W.; Wolz, R.L.; Zwilling, R.; Strydom, D.J.; Auld, D.S. Astacus protease, a zinc metalloenzyme (1988), Biochemistry, 27, 5026-5032.
[Stöcker 1990] Stöcker, W.; Ng, M.; Auld, D.S. Fluorescent oligopeptide substrates for kinetic characterization of the specificity of Astacus protease (1990), Biochemistry, 29, 10418-10425.
[Bode 1992] Bode, W.; Gomis-Ruth, F.X.; Huber, R.; Zwilling, R.; St๖cker, W. Structure of astacin and implications for activation of astacins and zinc-ligation of collagenases (1992), Nature, 358, 164-167.
[Gomis-Ruth 1993] Gomis-Ruth, F.X.; St๖cker, W.; Huber, R.; Zwilling, R.; Bode, W. Refined 1.8 A X-ray crystal structure of astacin, a zinc-endopeptidase from the crayfish Astacus astacus L. Structure determination, refinement, molecular structure and comparison with thermolysin (1993), J. Mol. Biol., 229, 945-968.
[St๖cker 1993] St๖cker, W.; Gomis-Ruth, F.X.; Bode, W.; Zwilling, R. Implications of the three-dimensional structure of astacin for the structure and function of the astacin family of zinc-endopeptidases (1993), Eur. J. Biochem., 214, 215-231.
[Gomis-Ruth 1994] Gomis-Ruth, F.X.; Grams, F.; Yiallouros, I.; Nar, H.; Kusthardt, U.; Zwilling, R.; Bode, W.; Stöcker, W. Crystal structures, spectroscopic features, and catalytic properties of cobalt(II), copper(II), nickel(II), and mercury(II) derivatives of the zinc endopeptidase astacin. A correlation of structure and proteolytic activity (1994), J. Biol. Chem., 269, 17111-17117.
[Stöcker 1995] Stöcker, W.; Zwilling, R. Astacin (1995), Methods Enzymol., 248, 305-325.
[Zwilling 1981] Zwilling, R.; Neurath, H. Invertebrate proteases (1981), Methods Enzymol., 80C, 633-664.
[Bode 1993] Bode, W.; Gomis-Ruth, F.X.; Stöckler, W. Astacins, serralysins, snake venom and matrix metalloproteinases exhibit identical zinc-binding environments (HEXXHXXGXXH and Met-turn) and topologies and should be grouped into a common family, the metzincins (1993), FEBS Lett., 331, 134-140.
[Yiallouros 1998] Yiallouros, I.; Vassiliou, S.; Yiotakis, A.; Zwilling, R.; Stoecker, W.; Dive, V. Phosphinic peptides, the first potent inhibitors of astacin, behave as extremely slow-binding inhibitors (1998), Biochem. J., 331, 375-379.
[Reyda 1999] Reyda, S.; Jacob, E.; Zwilling, R.; Stoecker, W. cDNA cloning, bacterial expression, in vitro renaturation and affinity purification of the zinc endopeptidase astacin (1999), Biochem. J., 344, 851-857.
[Hung 1997] Hung, C.H.; Huang, H.R.; Huang, C.J.; Huang, F.L.; Chang, G.D. Purification and cloning of carp nephrosin, a secreted zinc endopeptidase of the astacin family (1997), J. Biol. Chem., 272, 13772-13778.
[Tsai 2004] Tsai, P.L.; Chen, C.H.; Huang, C.J.; Chou, C.M.; Chang, G.D. Purification and cloning of an endogenous protein inhibitor of carp nephrosin, an astacin metalloproteinase (2004), J. Biol. Chem., 279, 11146-11155.
[Foradori 2006] Foradori, M.J.; Tillinghast, E.K.; Smith, J.S.; Townley, M.A.; Mooney, R.E. Astacin family metallopeptidases and serine peptidase inhibitors in spider digestive fluid (2006), Comp. Biochem. Physiol. B Biochem. Mol. Biol., 143, 257-268.
[Semenova 2006] Semenova, S.A.; Rudenskaya, G.N.; Rebrikov, D.V.; Isaev, V.A. cDNA cloning, purification and properties of Paralithodes camtschatica metalloprotease (2006), Protein Pept. Lett., 13, 571-575.
[Becker-Pauly 2009] Becker-Pauly, C.; Bruns, B.C.; Damm, O.; Schuette, A.; Hammouti, K.; Burmester, T.; Stoecker, W. News from an ancient world: two novel astacin metalloproteases from the horseshoe crab (2009), J. Mol. Biol., 385, 236-248.
[Guevara 2010] Guevara, T.; Yiallouros, I.; Kappelhoff, R.; Bissdorf, S.; Stoecker, W.; Gomis-Rueth, F.X. Proenzyme structure and activation of astacin metallopeptidase (2010), J. Biol. Chem., 285, 13958-13965.
[Stepek 2010] Stepek, G.; McCormack, G.; Page, A. Collagen processing and cuticle formation is catalysed by the astacin metalloprotease DPY-31 in free-living and parasitic nematodes (2010), Int. J. Parasitol., 40, 533-542.
[Tsuchiya 2011] Tsuchiya, S.; Simmer, J.P.; Hu, J.C.; Richardson, A.S.; Yamakoshi, F.; Yamakoshi, Y. Astacin proteases cleave dentin sialophosphoprotein (Dspp) to generate dentin phosphoprotein (Dpp) (2011), J. Bone Miner. Res., 26, 220-228.
[Jing 2010] Jing, Y.; Toubarro, D.; Hao, Y.; Simoes, N. Cloning, characterisation and heterologous expression of an astacin metalloprotease, Sc-AST, from the entomoparasitic nematode Steinernema carpocapsae (2010), Mol. Biochem. Parasitol., 174, 101-108.
[Stepek 2011] Stepek, G.; McCormack, G.; Birnie, A.J.; Page, A.P. The astacin metalloprotease moulting enzyme NAS-36 is required for normal cuticle ecdysis in free-living and parasitic nematodes (2011), Parasitology, 138, 237-248.
[Gomis-Rueth 2012] Gomis-Rueth, F.X.; Trillo-Muyo, S.; Stoecker, W. Functional and structural insights into astacin metallopeptidases (2012), Biol. Chem., 393, 1027-1041.
[Baska 2013] Baska, P.; Wisniewski, M.; Krzyzowska, M.; Dlugosz, E.; Zygner, W.; Gorski, P.; Wedrychowicz, H. Molecular cloning and characterisation of in vitro immune response against astacin-like metalloprotease Ace-MTP-2 from Ancylostoma ceylanicum (2013), Exp. Parasitol., 133, 472-482.
[Hong 2014] Hong, C.S.; Saint-Jeannet, J.P. Xhe2 is a member of the astacin family of metalloproteases that promotes Xenopus hatching (2014), Genesis, 52, 946-951.
[Stepek 2015] Stepek, G.; McCormack, G.; Winter, A.D.; Page, A.P. A highly conserved, inhibitable astacin metalloprotease from Teladorsagia circumcincta is required for cuticle formation and nematode development (2015), Int. J. Parasitol., 45, 345-355.
[Liang 2012] Liang, Y.; Bai, D.; Yang, G.; Wei, D.; Guo, M.; Yan, S.; Wu, X.; Ning, B. Effect of astacin on growth and color formation of juvenile red-white ornamental carp (Cyprinus carpio var. koi L) (2012), Isr. J. Aquacult., 64, 0000.
[Chen 2012] Chen, S.L.; Li, Z.S.; Fang, W.H. Theoretical investigation of astacin proteolysis (2012), J. Inorg. Biochem., 111, 70-79.
[Morgon 2016] Morgon, A.; Belisario-Ferrari, M.; Trevisan-Silva, D.; Meissner, G.; Vuitika, L.; Marin, B.; Tashima, A.; Gremski, L.; Gremski, W.; Senff-Ribeiro, A.; Veiga, S.; Chaim, O. Expression and immunological cross-reactivity of LALP3, a novel astacin-like metalloprotease from brown spider (Loxosceles intermedia) venom (2016), Biochimie, 128-129, 8-19 .
[Schneppenheim 2017] Schneppenheim, J.; Scharfenberg, F.; Lucius, R.; Becker-Pauly, C.; Arnold, P. Meprin beta and BMP-1 are differentially regulated by CaCl2 (2017), Cell Calcium, 65, 8-13 .
[Sarkar 2015] Sarkar, I. To compare the active sites of a series of astacin family proteases by multiple sequence alignment and homology modelling methods (2015), Comput. Adv. Commun. Circ. Syst.: ICCACCS 2014, 335, 145-150 .
[Isolani 2018] Isolani, M.E.; Batistoni, R.; Ippolito, C.; Bianucci, A.M.; Marracci, S.; Rossi, L. Astacin gene family of metalloproteinases in planarians structural organization and tissue distribution (2018), Gene Expr. Patterns, 28, 77-86 .